Type: chemical
Organism: Homo sapiens

Targets:
[this chemical] down-regulates PYGL by chemical inhibition. Other

Regulator: CP-91149
Identifier: CID:9843900